A drug group

## Class
Cardiovascular agent
DG01653  Antiarrhythmics
DG01652  Class I antiarrhythmic agent
DG01649  Class Ia antiarrhythmic agent
Metabolizing enzyme substrate
DG02928  NAT substrate
Transporter substrate
DG02858  SLC22A1 substrate
DG02854  SLC22A2 substrate
DG02964  SLC47A1 substrate
DG03002  SLC47A2 substrate

This drug group is Procainamide.
KEGG drug group DG00193

## Members
D08421  Procainamide (INN)
D00477  Procainamide hydrochloride (JP19/USP)  <JP/US>

## Comment
ATC code: C01BA02
